Ortholog: p-benzoquinone reductase (NADPH)
KEGG ortholog K23528
Symbol: pnpB
EC: 1.6.5.6

Reactions catalysed:
p-Benzoquinone + NADPH + H+ <=> Hydroquinone + NADP+ (R05244)

Pathways:
Aminobenzoate degradation (map00627)
Microbial metabolism in diverse environments (map01120)

Functional classification:
Enzymes > 1. Oxidoreductases > 1.6  Acting on NADH or NADPH > 1.6.5  With a quinone or similar compound as acceptor > 1.6.5.6  p-benzoquinone reductase (NADPH)

Cross-references:
RN: R05244
COG: COG0655
GO: 0018541

References:
Zhang JJ et al. Identification and characterization of catabolic para-nitrophenol 4-monooxygenase and para-benzoquinone reductase from Pseudomonas sp. strain WBC-3. J Bacteriol 191:2703-10 (2009) doi:10.1128/JB.01566-08
